Organism: Citrobacter koseri ATCC BAA-895
Source: RegPrecise 3
Regulator type: RNA regulatory element
Size: 2 genes in 2 operons
Method: comparative genomics reconstruction; positions are relative to the first gene's start codon

Regulated operons:
Operon ykoY
  Element: TTACGTGCAAAGGGG... at -267 (score 56.3)
  ykoY (CKO_04491): Membrane protein TerC, possibly involved in tellurium resistance
Operon COG1971
  Element: TGCGCCGTCATTTGG... at -224 (score 59.6)
  COG1971 (CKO_01156): Putative membrane protein, COG1971

Regulon: yybP-ykoY regulon
Regulator family: RF00080
Regulog: yybP-ykoY - Enterobacteriales
